EC 3.4.24.56: insulysin (BRENDA) (part 4 of 10)
Reaction: Degradation of insulin, glucagon and other polypeptides. No action on proteins
kcat/KM in Homo sapiens: 0.178 mM-1 s-1 for amyloid beta-peptide 1-42 (pH not specified in the publication, temperature not specified in the publication) [Abdul-Hay 2012]; 0.803 mM-1 s-1 for amyloid beta-peptide 1-40 (pH not specified in the publication, temperature not specified in the publication) [Abdul-Hay 2012]; 23.4 mM-1 s-1 for (7-methoxycoumarin-4-yl)acetyl-RPPGFSAFK(2,4-dinitrophenyl)-OH (37°C, pH not specified in the publication) [Sharma 2015]; 10.97 mM-1 s-1 for Abz-GGFLRKHGQ-EDDnp (pH 7.7, 37°C, mutant enzyme D426A) [Kurochkin 2017]; 38.18 mM-1 s-1 for Abz-GGFLRKHGQ-EDDnp (pH 7.7, 37°C, mutant enzyme F807A) [Kurochkin 2017]; 51.5 mM-1 s-1 for Abz-GGFLRKHGQ-EDDnp (pH 7.7, 37°C, wild-type enzyme) [Kurochkin 2017]; 52.3 mM-1 s-1 for Abz-GGFLRKHGQ-EDDnp (pH 7.7, 37°C, mutant enzyme K364A) [Kurochkin 2017]; 56.3 mM-1 s-1 for Abz-GGFLRKHGQ-EDDnp (pH 7.7, 37°C, mutant enzyme K898A) [Kurochkin 2017]; 56.3 mM-1 s-1 for Abz-GGFLRKHGQ-EDDnp (pH 7.7, 37°C, mutant enzyme S137A) [Kurochkin 2017]; 2.4 mM-1 s-1 for Insulin (pH 7.4, 37°C) [Ivancic 2018]
Specific activity in Homo sapiens: assay methods [Becker 1995]; determination of insulin in extracts of 23 primary breast cancer specimens and of non-neoplastic breast tissues by a chemiluminescent immunoassay, insulin occurs only in grade 3 tumors, whereas grade 2 carcinomas and the normal mammary gland are each insulin-negative, overview [Radulescu 2007]; cytosolic IDE and membrane-bound IDE activity, and clinical dementia scores, overview [Zhao 2007]
Function in Homo sapiens: malfunction (deficiency in IDE function is associated with Alzheimer's disease and type 2 diabetes mellitus pathology. IDE levels are decreased in type 2 diabetes mellitus. Regulation of IDE by PPARgamma and their roles in Alzheimer's disease and type 2 diabetes mellitus pathology) [Du 2009]; metabolism (IDE levels are significantly inversely correlated with plasma insulin, fasting blood glucose, triglyceride, total cholesterol, low-density lipoprotein, but not high-density lipoprotein, indicating IDE is possibly involved in insulin turnover and its effects on carbohydrate and lipid metabolism, overview) [Du 2009]; physiological function (IDE plays a key role in degrading both amyloid beta and insulin) [Du 2009]; interplay between retinoblastoma tumor suppressor protein and IDE within the proteasome that may have important growth-regulatory consequences [Radulescu 2010]; malfunction (IDE catalyzes the degradation of the monomeric forms of Alzheimer amyloid beta peptides, which is critical for preventing the progression of Alzheimer's disease, overview) [Bora 2010a]; physiological function (IDE is involved in amyloid beta degradation. Cerebral accumulation of amyloid beta protein is believed to play a central role in the pathogenesis of Alzheimer's disease. Therefore the gene encoding for insulin degrading enzyme is one of the candidate genes risky for Alzheimer's disease) [Zuo 2009]; IDE can be intricately regulated by reactive oxygen or nitrogen species, identification of oxidation and nitrosylation sites, structure of IDE, and molecular basis for the long distance interactions, and mechanism of oxidative and nitrosylative modification of IDE, overview [Ralat 2009]; physiological function (IDE is involved in the clearance of many bioactive peptide substrates, including insulin and amyloid-beta, peptides vital to the development of diabetes and Alzheimer's disease, respectively. IDE can also rapidly degrade hormones that are held together by intramolecular disulfide bond(s) without their reduction. Furthermore, IDE exhibits a remarkable ability to preferentially degrade structurally similar peptides such as the selective degradation of insulin-like growth factor-II and transforming growth factor-alpha, TGF-alpha, over IGF-I and epidermal growth factor, respectively) [Guo 2010]; malfunction (reduced neuronal expression of insulin-degrading enzyme in the left and right dorsolateral prefrontal cortex, but not in other brain areas investigated, of haloperidol-treated patients or patients with chronic schizophrenia. Reduced cortical IDE expression might be part of the disturbed insulin signaling cascades found in schizophrenia. Furthermore, it might contribute to the altered metabolism of certain neuropeptides, IGF-I and IGF-II, betab-endorphin, in schizophrenia) [Bernstein 2009]
Function in Homo sapiens: malfunction (genetic variants in the insulin-degrading enzyme gene are associated with metabolic syndrome in Chinese elders, relationship between the IDE gene and the development of metabolis syndrome, overview) [Lu 2009]; metabolism (IDE plays a primary role in insulin degradation and cellular insulin processing and therefore affects glucose and lipid metabolism) [Lu 2009]; physiological function (IDE plays a primary role in insulin degradation and cellular insulin processing) [Lu 2009]; malfunction (hypocatabolism of the amyloid beta-protein by insulin-degrading enzyme is implicated in the pathogenesis of Alzheimer's disease) [Cabrol 2009]; physiological function (responsible for in vivo degradation of insulin, amyloid beta, and other peptide hormones, e.g. of insulin-like peptide 3, INSL3, an insulin superfamily peptide hormone, primarily expressed in the testes and playing a key role in the fetus testes descent and suppression of male germ cell apoptosis) [Zhang 2010]; physiological function (IDE is important in maintaining insulin levels. IDE is involved in Alzheimer's disease, diabetes, and cardiovascular disease via oxidation and nitrosylation of IDE in oxidative stress. Reduced IDE activity, e.g. due to genetic dysfunction, leads to hyperinsulinemia and type 2 diabetes mellitus) [Hulse 2009]; malfunction (reduction of IDE expression diminishes the ability of natriuretic peptides ANP and BNP to stimulate natriuretic peptide receptor NPR-B) [Ralat 2011a]; physiological function (reducing expression levels of IDE profoundly alters the response of natriuretic peptide receptors (NPR-A and NPR-B) to the stimulation of ANP, BNP, and CNP in cultured cells. IDE rapidly cleaves ANP and CNP, thus inactivating their ability to raise intracellular cGMP. Reduced IDE expression enhances the stimulation of NPR-A and NPR-B by ANP and CNP, respectively. IDE cleavage can lead to hyperactivation of BNP toward NPR-A. Conversely, decreasing IDE expression reduces BNP-mediated signaling) [Ralat 2011a]; malfunction (enzyme downregulation impairs SHSY5Y cell proliferation and triggers cell death. Enzyme inhibition is accompanied by a decrease of the poly-ubiquitinated protein content and co-immunoprecipitates with proteasome and ubiquitin in SHSY5Y cells) [Tundo 2013]; physiological function (beta-site amyloid precursor protein-cleaving enzyme BACE2 overexpression in cultured cells lowers net amyloid beta levels with comparable effectiveness to insulin degrading enzyme) [Abdul-Hay 2012]
Function in Homo sapiens: physiological function (insulin-degrading enzyme selectively degrades the monomer of amyloidogenic peptides and contributes to clearance of amyloid-beta. Thus, the enzyme retards the progression of Alzheimers disease) [McCord 2013]; metabolism (the enzyme plays a key role in type-2 diabetes) [Sharma 2015]; physiological function (role of insulin-degrading enzyme in the intracytosolic clearance of amyloid beta and other amyloid-like peptides) [Kurochkin 2017]; metabolism (ATP regulates insulin-degrading enzyme-dependent degradation of insulin, but the addition of Mg2+ abolishes the regulation) [Ivancic 2018]; metabolism (the enzyme activates ubiquitin and promotes the formation of K48 and K63 diubiquitin) [Grasso 2015b]; physiological function (the enzyme has a minimal role in insulin metabolism in vivo. It may be more important in helping regulate amylin clearance) [Durham 2015]; metabolism (the enzyme modulates blood glucose levels by cleaving insulin, a hormone that promotes glucose clearance. It also degrades glucagon, a hormone that elevates glucose levels and opposes the effect of insulin) [Maianti 2019]
Expression in Homo sapiens: down-regulated (IDE levels are decreased in type 2 diabetes mellitus. IDE levels are significantly inversely correlated with plasma insulin, fasting blood glucose, triglyceride, total cholesterol, low-density lipoprotein, but not high-density lipoprotein) [Du 2009]; up-regulated (peroxisome proliferator-activated receptor gamma, PPARgamma, increases IDE levels acting as a positive regulator. PPARgamma participates in the insulin-induced IDE expression in neurons, it binds to the IDE gene promoter flanking a functional PPRE in primary neurons) [Du 2009]; up-regulated (amyloid beta-induced oxidation of IDE by 4-hydroxy-nonenal does not affect IDE activity in human neuroblastoma SH-SY5Y cells, but rapidly induces IDE expression) [Wang 2009]; down-regulated (reduced neuronal expression of insulin-degrading enzyme in the dorsolateral prefrontal cortex of patients with haloperidol-treated, chronic schizophrenia) [Bernstein 2009]; down-regulated (all-trans retinoic acid treatment down-regulates enzyme expression in neuroblastoma cells) [Tundo 2013]; up-regulated (enzyme expression is stress-inducible (heat shock at 48°C for 15 and 30 min, increasing concentrations of H2O2, and serum starvation for 60 min) and up-regulated in some central nervous system tumors) [Tundo 2013]
Localisation in Homo sapiens: cytosol [Authier 1994, Kurochkin 2001, Qiu 2006, Zhao 2007, Qin 2008]; peroxisome (cloned cDNAs of insulin degrading enzyme (human, rat and Drosophila melanogaster) reveal a deduced classical peroxisomal targeting sequence A/SKL at their carboxyl termini, this may account for the peroxisomal location of the enzyme) [Authier 1994]; peroxisome [Kurochkin 2001, Hersh 2006, Qiu 2006]; mitochondrion (isoform generated by translation of enzyme at an in-frame initiation codon 123 nucleotides upstream of the canonical translation start site, resulting in addition of a 41 amino acid N-terminal mitochondrial targeting sequence) [Leissring 2004]; cytosol (isoform IDE-15b, both in cytosol and mitochondrion) [Farris 2005]; mitochondrion (isoform IDE-15b, both in cytosol and mitochondrion) [Farris 2005]; extracellular (associated to plasma membrane, mainly at basolateral cell surface) [Lynch 2006]; cell surface [Hersh 2006]; cytosol (primarily) [Hersh 2006]; mitochondrion (a form of the enzyme derived from an alternative translational start site that can localize to mitochondria) [Hersh 2006]; cytoplasm [Radulescu 2007]; cellular distribution patterns in different tissues and brain regions, immunohistochemic analysis, overview [Bernstein 2008]; extracellular [Qiu 2006]; plasma membrane [Qiu 2006, Qin 2008]; rough endoplasmic reticulum [Qiu 2006]; membrane (bound) [Zhao 2007]; endoplasmic reticulum [Qin 2008]; extracellular (IDE secretion is unaffected by the classical secretion inhibitors brefeldin A, monensin, or nocodazole. IDE secretion is similarly unaffected by multiple stimulators of protein secretion, including glyburide and 3'-O-(4-benzoyl)benzoyl-ATP) [Zhao 2009]; cytoplasm (IDE colocalizes with retinoblastoma tumor suppressor protein in cancer cells, overview. The amount of retinoblastoma tumor suppressor protein-IDE complex seems to be lower in Hep-G2 cells versus MCF-7 cells with increased nuclear localization, overview) [Radulescu 2010]; interplay between retinoblastoma tumor suppressor protein and IDE within the proteasome that may have important growth-regulatory consequences [Radulescu 2010]; nucleus (IDE colocalizes with retinoblastoma tumor suppressor protein in cancer cells, overview. The amount of retinoblastoma tumor suppressor protein-IDE complex seems to be lower in Hep-G2 cells versus MCF-7 cells with increased nuclear localization, overview) [Radulescu 2010]; extracellular (IDE is secreted by BV-2 microglial cells) [Ralat 2009]
Source tissue in Homo sapiens: erythrocyte [Affholter 1988, Duckworth 1990, Kolb 1980]; placenta [Ebrahim 1991, Weirich 2008]; brain (isolated brain microvessels, in patients with Alzheimers disease with cerebral amyloid angiopathy enzyme protein level is up to 44% increased, but enzyme activity is significantly reduced) [Morelli 2005]; cerebral cortex (isolated brain microvessels, in patients with Alzheimers disease with cerebral amyloid angiopathy enzyme protein level is up to 44% increased, but enzyme activity is significantly reduced) [Morelli 2005]; brain [Leissring 2004, Hersh 2006, Hwang 2007, Kim 2007, Dorfman 2010, Tundo 2013]; melanoma cell [Li 2006b]; wound fluid [Duckworth 2004]; cerebrovascular endothelial cell (cells express enzyme and respond to exposure to low levels of amyloid beta-protein by upregulation of enzyme expression) [Lynch 2006]; blood vessel (endothelium of the cerebrovascular blood vessel, expression of enzyme) [Gao 2004]; cerebrovascular endothelial cell (cultured cell, expression of enzyme) [Gao 2004]; endothelium (endothelium of the cerebrovascular blood vessel, expression of enzyme) [Gao 2004]; Hep-G2 cell [Fawcett 2007, Hersh 2006]; liver [Fawcett 2007, Hwang 2007, Weirich 2008, Tundo 2013]; endothelial cell (cerebrovascular, the this cell surface form is the major form of insulysin responsible for degrading amyloid beta-peptides) [Hersh 2006]; hepatocyte (primary) [Hersh 2006]; hippocampus (insulysin is reduced in the hippocampus of Alzheimer's disease patients with an apolipoprotein E-4 allele) [Hersh 2006]; lymphocyte [Hersh 2006]; pancreatic acinar cell [Hersh 2006]; heart [Hwang 2007]; intestine [Hwang 2007]; kidney [Hwang 2007]; lung [Hwang 2007]; tissue expression pattern in wild-type mice, tissue-specific regulation, overview [Hwang 2007]; muscle [Hwang 2007, Tundo 2013]; liver (regulation of enzyme expression, overview) [Jee 2007]; breast [Radulescu 2007]; breast cancer cell [Radulescu 2007]; insulin occurs only in grade 3 tumors, whereas grade 2 carcinomas and the normal mammary gland are each insulin-negative, overview [Radulescu 2007]; lymphoblast [Kim 2007]; blood vessel [Bernstein 2008]; brain (post-mortal brains, regional and cellular distribution pattern, immunohistochemic analysis, overview) [Bernstein 2008]; brain cortex [Bernstein 2008]; brain stem [Bernstein 2008]; cerebellum [Bernstein 2008]; choroid plexus [Bernstein 2008]; endothelial cell (blood vessel) [Bernstein 2008]; hippocampus [Bernstein 2008, Zhao 2007]
Source tissue in Homo sapiens: neuron [Bernstein 2008, Bernstein 2009]; oligodendrocyte [Bernstein 2008]; pituitary gland (post-mortal samples, regional and cellular distribution pattern, immunohistochemic analysis, overview) [Bernstein 2008]; brain (high expression level, increased expression level during development) [Qiu 2006]; liver (high expression level) [Qiu 2006]; ubiquitous tissue expression [Qiu 2006]; muscle (high expression level) [Qiu 2006]; testis (high expression level, increased expression level during development) [Qiu 2006]; brain (post-mortal samples) [Zhao 2007]; alveolar macrophage [Weirich 2008]; bone marrow [Weirich 2008]; breast (female breast) [Weirich 2008]; central nervous system [Weirich 2008]; granulocyte [Weirich 2008]; kidney (expression in tubular cells) [Weirich 2008]; lung (expression in respiratory epithelia, alveolar macrophages, pneumocytes) [Weirich 2008]; insulysin is expressed in all tissues assessed, including non-malignant tissues and all tumor cells except for Raji and Hl-60 cell. Normal lymphocytes are insulysin-negative [Weirich 2008]; myocardium [Weirich 2008]; pancreas (expression in islet cells, acinar cells) [Weirich 2008]; peripheral nervous system [Weirich 2008]; respiratory epithelium [Weirich 2008]; spleen [Weirich 2008]; striated muscle cell [Weirich 2008]; thymus [Weirich 2008]; trophoblast [Weirich 2008]; commercial preparation [Ciaccio 2009]; HeLa cell [Zhao 2009]; granulocyte (from type 2 diabetes mellitus patients and control subjects) [Du 2009]; neuron (primary culture, immunohistochemic expression analysis, overview) [Du 2009]; Hep-G2 cell (hepatoma cells) [Radulescu 2010]; MCF-7 cell (breast cancer cells) [Radulescu 2010]; epithelial cell [Zuo 2009]; neuron (central nervous system) [Zuo 2009]; SH-SY5Y cell (neuroblastoma cells) [Wang 2009]; microglia [Ralat 2009]; brain (left and right dorsolateral prefrontal cortex, expression of IDE protein in postmortem brains of healthy subjects and patients with schizophrenia, immunohistochemic analysis, overview) [Bernstein 2009]; hypothalamus (high IDE content) [Bernstein 2009]; SH-SY5Y cell (a neuroblastoma cell line) [Bernstein 2009]; SH-SY5Y cell [Tundo 2013]; cerebral cortex (in Alzheimer's disease patients the protein level of insulin-degrading enzyme is decreased compared to control. However, mRNA of insulin-degrading enzyme is higher in cortex of Alzheimer's disease patients) [Zhang 2018]; hippocampus (in Alzheimer's disease patients the protein level of insulin-degrading enzyme is decreased compared to control) [Zhang 2018]
Source tissue in Homo sapiens: HEK-293 cell [Durham 2015]
Post-translational modification in Homo sapiens: proteolytic modification (for the mitochondrial isoform, mitochondrial targeting sequence of 41 amino acids is probably removed upon import into mitochondria) [Leissring 2004]
Variants in Homo sapiens: E111Q (catalytically inactive mutant) [Chesneau 2000]; D426C/K899C (30-40fold increase in activity compared to wild-type) [Shen 2006]; E111Q (crystallization data) [Shen 2006]; N184C/Q828C (30-40fold increase in activity compared to wild-type) [Shen 2006]; S132C/E817C (30-40fold increase in activity compared to wild-type) [Shen 2006]; siRNA-mediated gene silencing of IDE in Hep-G2 cells leading to 50% reduction of IDE mRNA and protein, short-lived protein degradation is unchanged in the cells with reduced IDE expression, while long-lived and very-long-lived protein degradation is reduced, overview [Fawcett 2007]; overexpression of insulysin in human amyloid precursor protein transgenic mice leads to a decrease in amyloid beta peptide levels [Hersh 2006]; construction of transgenic mice, termed H1/siRNAinsulin-CMV/hIDE transgenic mice, TG9385, co-expressing specific insulin siRNA sequences and the human insulin degrading enzyme, hIDE, gene resulting in changes in the proteins in the endoplasmic reticulum stress signal pathway and a diabetes-like phenotype with impaired glucose tolerance and lower serum insulin levels compared to the wild-type mice, expression pattern in muscle, lung, brain, liver, kidney, heart, and intestine, tissue-specific regulation, overview [Hwang 2007]; human enzyme co-expression with specific insulin siRNA in H1/siRNAinsulin-CMV/hIDE transgenic mice, TG9385, using a chromosome integrated dual-recombinant expression system, in lung, brain, liver, kidney, heart, and intestine, with significantly increased enzyme level and activity in the liver, the transgenic mice show impaired glucose tolerance and reduced serum insulin levels compared to wild-type mice, down-regulation of gene transcripts in the liver of H1/siRNAinsulin-CMV/hIDE mice, gene ontology, overview [Jee 2007]; D426C/K899C (site-directed mutagenesis, hyperactive IDE mutation, the mutant shows increased activity, but reduced activationby ATP compared to the wild-type enzyme) [Im 2007]; E111Q (site-directed mutagenesis, inactive mutant) [Im 2007]; Y831F (site-directed mutagenesis, the mutant shows catalytic activity similar to the wild-type enzyme) [Im 2007]; chromosome 10-linked Alzheimer disease families show decreased enzyme activity [Kim 2007]; genotyping of single nucleotide polymorphisms in the IDE gene in Finnish patients with Alzheimer's disease, SNPs rs4646953 and rs4646955 to be associated with Alzheimer's disease, the insulin-degrading enzyme is genetically associated with Alzheimer's disease in the Finnish population, overview [Vepsaelaeinen 2007]

References:
[Affholter 1988] Affholter, J.A.; Fried, V.A.; Roth, R.A. Human insulin-degrading enzyme shares structural and functional homologies with E. coli protease III (1988), Science, 242, 1415-1418.
[Duckworth 1990] Duckworth, W.C.; Hamel, F.G.; Bennett, R.; Ryan, M.P.; Roth, R.A. Human red blood cell insulin-degrading enzyme and rat skeletal muscle insulin protease share antigenic sites and generate identical products from insulin (1990), J. Biol. Chem., 265, 2984-2987.
[Becker 1995] Becker, A.B.; Roth, R.A. Insulysin and pitrilysin: insulin-degrading enzymes of mammals and bacteria (1995), Methods Enzymol., 248, 693-703.
[Kolb 1980] Kolb, H.J.; Standl, E. Purification to homogeneity of an insulin-degrading enzyme from human erythrocytes (1980), Hoppe-Seyler's Z. Physiol. Chem., 361, 1029-1039.
[Ebrahim 1991] Ebrahim, A.; Hamel, F.G.; Bennett, R.G.; Duckworth, W.C. Identification of the metal associated with the insulin degrading enzyme (1991), Biochem. Biophys. Res. Commun., 181, 1398-1406.
[Authier 1994] Authier, F.; Rachubinski, R.A.; Posner, B.I.; Bergeron, J.M. Endosomal proteolysis of insulin by an acidic thiol metalloprotease unrelated to insulin degrading enzyme (1994), J. Biol. Chem., 269, 3010-3016.
[Chesneau 2000] Chesneau, V.; Vekrellis, K.; Rosner, M.R.; Selkoe, D.J. Purified recombinant insulin-degrading enzyme degrades amyloid beta-protein but does not promote its oligomerization (2000), Biochem. J., 351, 509-516.
[Kurochkin 2001] Kurochkin, I.V. Insulin-degrading enzyme: embarking on amyloid destruction (2001), Trends Biochem. Sci., 26, 421-425.
[Morelli 2005] Morelli, L.; Llovera, R.E.; Alonso, L.G.; Frangione, B.; de Prat-Gay, G.; Ghiso, J.; Castano, E.M. Insulin-degrading enzyme degrades amyloid peptides associated with British and Danish familial dementia (2005), Biochem. Biophys. Res. Commun., 332, 808-816.
[Leissring 2004] Leissring, M.A.; Farris, W.; Wu, X.; Christodoulou, D.C.; Haigis, M.C.; Guarente, L.; Selkoe, D.J. Alternative translation initiation generates a novel isoform of insulin-degrading enzyme targeted to mitochondria (2004), Biochem. J., 383, 439-446.
[Farris 2005] Farris, W.; Leissring, M.A.; Hemming, M.L.; Chang, A.Y.; Selkoe, D.J. Alternative splicing of human insulin-degrading enzyme yields a novel isoform with a decreased ability to degrade insulin and amyloid beta-protein (2005), Biochemistry, 44, 6513-6525.
[Li 2006b] Li, Q.; Ali, M.A.; Cohen, J.I. Insulin degrading enzyme is a cellular receptor mediating Varicella-zoster virus infection and cell-to-cell spread (2006), Cell, 127, 305-316.
[Duckworth 2004] Duckworth, W.C.; Fawcett, J.; Reddy, S.; Page, J.C. Insulin-degrading activity in wound fluid (2004), J. Clin. Endocrinol. Metab., 89, 847-851.
[Lynch 2006] Lynch, J.A.; George, A.M.; Eisenhauer, P.B.; Conn, K.; Gao, W.; Carreras, I.; Wells, J.M.; McKee, A.; Ullman, M.D.; Fine, R.E. Insulin degrading enzyme is localized predominantly at the cell surface of polarized and unpolarized human cerebrovascular endothelial cell cultures (2006), J. Neurosci. Res., 83, 1262-1270.
[Shen 2006] Shen, Y.; Joachimiak, A.; Rosner, M.R.; Tang, W.J. Structures of human insulin-degrading enzyme reveal a new substrate recognition mechanism (2006), Nature, 443, 870-874.
[Gao 2004] Gao, W.; Eisenhauer, P.B.; Conn, K.; Lynch, J.A.; Wells, J.M.; Ullman, M.D.; McKee, A.; Thatte, H.S.; Fine, R.E. Insulin degrading enzyme is expressed in the human cerebrovascular endothelium and in cultured human cerebrovascular endothelial cells (2004), Neurosci. Lett., 371, 6-11.
[Fawcett 2007] Fawcett, J.; Permana, P.A.; Levy, J.L.; Duckworth, W.C. Regulation of protein degradation by insulin-degrading enzyme: analysis by small interfering RNA-mediated gene silencing (2007), Arch. Biochem. Biophys., 468, 128-133.
[Hersh 2006] Hersh, L.B. The insulysin (insulin degrading enzyme) enigma (2006), Cell. Mol. Life Sci., 63, 2432-2434.
[Hwang 2007] Hwang, D.Y.; Seo, S.; Kim, Y.; Kim, C.; Shim, S.; Jee, S.; Lee, S.; Sin, J.; Cho, J.; Kang, B.; Jang, I.; Cho, J. Significant change in insulin production, glucose tolerance and ER stress signaling in transgenic mice coexpressing insulin-siRNA and human IDE (2007), Int. J. Mol. Med., 19, 65-73.
[Jee 2007] Jee, S.; Hwang, D.; Seo, S.; Kim, Y.; Kim, C.; Kim, B.; Shim, S.; Lee, S.; Sin, J.; Bae, C.; Lee, B.; Jang, M.; Kim, M.; Yim, S.; Jang, I.; Cho, J.; Chae, K. Microarray analysis of insulin-regulated gene expression in the liver: the use of transgenic mice co-expressing insulin-siRNA and human IDE as an animal model (2007), Int. J. Mol. Med., 20, 829-835.
[Radulescu 2007] Radulescu, R.T.; Hufnagel, C.; Luppa, P.; Hellebrand, H.; Kuo, W.L.; Rosner, M.R.; Harbeck, N.; Giersig, C.; Meindl, A.; Schmitt, M.; Weirich, G. Immunohistochemical demonstration of the zinc metalloprotease insulin-degrading enzyme in normal and malignant human breast: correlation with tissue insulin levels (2007), Int. J. Oncol., 30, 73-80.
[Im 2007] Im, H.; Manolopoulou, M.; Malito, E.; Shen, Y.; Zhao, J.; Neant-Fery, M.; Sun, C.Y.; Meredith, S.C.; Sisodia, S.S.; Leissring, M.A.; Tang, W.J. Structure of substrate-free human insulin-degrading enzyme (IDE) and biophysical analysis of ATP-induced conformational switch of IDE (2007), J. Biol. Chem., 282, 25453-25463.
[Kim 2007] Kim, M.; Hersh, L.B.; Leissring, M.A.; Ingelsson, M.; Matsui, T.; Farris, W.; Lu, A.; Hyman, B.T.; Selkoe, D.J.; Bertram, L.; Tanzi, R.E. Decreased catalytic activity of the insulin-degrading enzyme in chromosome 10-linked Alzheimer disease families (2007), J. Biol. Chem., 282, 7825-7832.
[Bernstein 2008] Bernstein, H.G.; Lendeckel, U.; Bukowska, A.; Ansorge, S.; Ernst, T.; Stauch, R.; Truebner, K.; Steiner, J.; Dobrowolny, H.; Bogerts, B. Regional and cellular distribution patterns of insulin-degrading enzyme in the adult human brain and pituitary (2008), J. Chem. Neuroanat., 35, 216-224.
[Vepsaelaeinen 2007] Vepsaelaeinen, S.; Parkinson, M.; Helisalmi, S.; Mannermaa, A.; Soininen, H.; Tanzi, R.E.; Bertram, L.; Hiltunen, M. Insulin-degrading enzyme is genetically associated with Alzheimers disease in the Finnish population (2007), J. Med. Genet., 44, 606-608.
[Qiu 2006] Qiu, W.Q.; Folstein, M.F. Insulin, insulin-degrading enzyme and amyloid beta-peptide in Alzheimers disease: review and hypothesis (2006), Neurobiol. Aging, 27, 190-198.
[Zhao 2007] Zhao, Z.; Xiang, Z.; Haroutunian, V.; Buxbaum, J.D.; Stetka, B.; Pasinetti, G.M. Insulin degrading enzyme activity selectively decreases in the hippocampal formation of cases at high risk to develop Alzheimers disease (2007), Neurobiol. Aging, 28, 824-830.
[Weirich 2008] Weirich, G.; Mengele, K.; Yfanti, C.; Gkazepis, A.; Hellmann, D.; Welk, A.; Giersig, C.; Kuo, W.L.; Rosner, M.R.; Tang, W.J.; Schmitt, M. Immunohistochemical evidence of ubiquitous distribution of the metalloendoprotease insulin-degrading enzyme (IDE; insulysin) in human non-malignant tissues and tumor cell lines (2008), Biol. Chem., 389, 1441-1445.
[Qin 2008] Qin, W.; Jia, J. Down-regulation of insulin-degrading enzyme by presenilin 1 V97L mutant potentially underlies increased levels of amyloid beta 42 (2008), Eur. J. Neurosci., 27, 2425-2432.
[Ciaccio 2009] Ciaccio, C.; Tundo, G.R.; Grasso, G.; Spoto, G.; Marasco, D.; Ruvo, M.; Gioia, M.; Rizzarelli, E.; Coletta, M. Somatostatin: a novel substrate and a modulator of insulin-degrading enzyme activity (2009), J. Mol. Biol., 385, 1556-1567.
[Zhao 2009] Zhao, J.; Li, L.; Leissring, M.A. Insulin-degrading enzyme is exported via an unconventional protein secretion pathway (2009), Mol. Neurodegener., 4, 04.
[Dorfman 2010] Dorfman, V.B.; Pasquini, L.; Riudavets, M.; Lopez-Costa, J.J.; Villegas, A.; Troncoso, J.C.; Lopera, F.; Castano, E.M.; Morelli, L. Differential cerebral deposition of IDE and NEP in sporadic and familial Alzheimer's disease (2010), Neurobiol. Aging, 31, 1743-1757.
[Du 2009] Du, J.; Zhang, L.; Liu, S.; Zhang, C.; Huang, X.; Li, J.; Zhao, N.; Wang, Z. PPARgamma transcriptionally regulates the expression of insulin-degrading enzyme in primary neurons (2009), Biochem. Biophys. Res. Commun., 383, 485-490.
[Radulescu 2010] Radulescu, R.T.; Duckworth, W.C.; Levy, J.L.; Fawcett, J. Retinoblastoma protein co-purifies with proteasomal insulin-degrading enzyme: implications for cell proliferation control (2010), Biochem. Biophys. Res. Commun., 395, 196-199.
[Bora 2010a] Bora, R.P.; Prabhakar, R. Elucidation of interactions of Alzheimer amyloid beta peptides (Abeta40 and Abeta42) with insulin degrading enzyme: a molecular dynamics study (2010), Biochemistry, 49, 3947-3956.
[Zuo 2009] Zuo, X.; Jia, J. Promoter polymorphisms which modulate insulin degrading enzyme expression may increase susceptibility to Alzheimer's disease (2009), Brain Res., 1249, 1-8.
[Wang 2009] Wang, R.; Wang, S.; Malter, J.S.; Wang, D.S. Effects of 4-hydroxy-nonenal and Amyloid-beta on expression and activity of endothelin converting enzyme and insulin degrading enzyme in SH-SY5Y cells (2009), J. Alzheimers Dis., 17, 489-501.
[Ralat 2009] Ralat, L.A.; Ren, M.; Schilling, A.B.; Tang, W.J. Protective role of Cys-178 against the inactivation and oligomerization of human insulin-degrading enzyme by oxidation and nitrosylation (2009), J. Biol. Chem., 284, 34005-34018.
[Guo 2010] Guo, Q.; Manolopoulou, M.; Bian, Y.; Schilling, A.B.; Tang, W.J. Molecular basis for the recognition and cleavages of IGF-II, TGF-alpha, and amylin by human insulin-degrading enzyme (2010), J. Mol. Biol., 395, 430-443.
[Bernstein 2009] Bernstein, H.G.; Ernst, T.; Lendeckel, U.; Bukowska, A.; Ansorge, S.; Stauch, R.; Have, S.T.; Steiner, J.; Dobrowolny, H.; Bogerts, B. Reduced neuronal expression of insulin-degrading enzyme in the dorsolateral prefrontal cortex of patients with haloperidol-treated, chronic schizophrenia (2009), J. Psychiatr. Res., 43, 1095-1105.
[Lu 2009] Lu, X.; Huang, Y.; Liu, Y.; Wu, X.; Shi, X. Variants in the insulin-degrading enzyme gene are associated with metabolic syndrome in Chinese elders (2009), Metab. Clin. Exp., 58, 1465-1469.
[Cabrol 2009] Cabrol, C.; Huzarska, M.A.; Dinolfo, C.; Rodriguez, M.C.; Reinstatler, L.; Ni, J.; Yeh, L.A.; Cuny, G.D.; Stein, R.L.; Selkoe, D.J.; Leissring, M.A. Small-molecule activators of insulin-degrading enzyme discovered through high-throughput compound screening (2009), PLoS ONE, 4, e5274.
[Zhang 2010] Zhang, W.J.; Luo, X.; Guo, Z.Y. In vitro degradation of insulin-like peptide 3 by insulin-degrading enzyme (2010), Protein J., 29, 93-98.
[Hulse 2009] Hulse, R.E.; Ralat, L.A.; Wei-Jen, T. Structure, function, and regulation of insulin-degrading enzyme (2009), Vitam. Horm., 80, 635-648.
[Ralat 2011a] Ralat, L.A.; Guo, Q.; Ren, M.; Funke, T.; Dickey, D.M.; Potter, L.R.; Tang, W.J. Insulin-degrading enzyme modulates the natriuretic peptide-mediated signaling response (2011), J. Biol. Chem., 286, 4670-4679.
[Tundo 2013] Tundo, G.; Sbardella, D.; Ciaccio, C.; Bianculli, A.; Orlandi, A.; Desimio, M.; Arcuri, G.; Coletta, M.; Marini, S. Insulin-degrading enzyme (IDE): A novel heat shock-like protein (2013), J. Biol. Chem., 288, 2281-2289.
[Abdul-Hay 2012] Abdul-Hay, S.O.; Sahara, T.; McBride, M.; Kang, D.; Leissring, M.A. Identification of BACE2 as an avid beta-amyloid-degrading protease (2012), Mol. Neurodegener., 7, 46.
[McCord 2013] McCord, L.; Liang, W.; Dowdell, E.; Kalas, V.; Hoey, R.; Koide, A.; Koide, S.; Tang, W. Conformational states and recognition of amyloidogenic peptides of human insulin-degrading enzyme (2013), Proc. Natl. Acad. Sci. USA, 110, 13827-13832.
[Sharma 2015] Sharma, S.K.; Chorell, E.; Wittung-Stafshede, P. Insulin-degrading enzyme is activated by the C-terminus of alpha-synuclein (2015), Biochem. Biophys. Res. Commun., 466, 192-195 .
[Kurochkin 2017] Kurochkin, I.V.; Guarnera, E.; Wong, J.H.; Eisenhaber, F.; Berezovsky, I.N. Toward allosterically increased catalytic activity of insulin-degrading enzyme against amyloid peptides (2017), Biochemistry, 56, 228-239 .
[Ivancic 2018] Ivancic, V.A.; Krasinski, C.A.; Zheng, Q.; Meservier, R.J.; Spratt, D.E.; Lazo, N.D. Enzyme kinetics from circular dichroism of insulin reveals mechanistic insights into the regulation of insulin-degrading enzyme (2018), Biosci. Rep., 38, BSR20181416 .
[Grasso 2015b] Grasso, G.; Lanza, V.; Malgieri, G.; Fattorusso, R.; Pietropaolo, A.; Rizzarelli, E.; Milardi, D. The insulin degrading enzyme activates ubiquitin and promotes the formation of K48 and K63 diubiquitin (2015), Chem. Commun. (Camb.), 51, 15724-15727 .
[Zhang 2018] Zhang, H.; Liu, D.; Huang, H.; Zhao, Y.; Zhou, H. Characteristics of insulin-degrading enzyme in Alzheimers Disease a meta-analysis (2018), Curr. Alzheimer Res., 15, 610-617 .
[Durham 2015] Durham, T.B.; Toth, J.L.; Klimkowski, V.J.; Cao, J.X.; Siesky, A.M.; Alexander-Chacko, J.; Wu, G.Y.; Dixon, J.T.; McGee, J.E.; Wang, Y.; Guo, S.Y.; Cavitt, R.N.; Schindler, J.; Thibodeaux, S.J.; Calvert, N.A.; Coghlan, M.J.; Sindelar, D.K.; Christe, M.; Kiselyov, V.V.; Michael, M.D.; Sloop, K.W. Dual exosite-binding inhibitors of insulin-degrading enzyme challenge its role as the primary mediator of insulin clearance in vivo (2015), J. Biol. Chem., 290, 20044-20059 .
[Maianti 2019] Maianti, J.P.; Tan, G.A.; Vetere, A.; Welsh, A.J.; Wagner, B.K.; Seeliger, M.A.; Liu, D.R. Substrate-selective inhibitors that reprogram the activity of insulin-degrading enzyme (2019), Nat. Chem. Biol., 15, 565-574 .